Reaction: 1,2-Diacyl-sn-glycerol(18:1(9Z)/16:3(6Z,9Z,12Z)) + Digalactosyldiacylglycerol (1-(9Z)-octadecenoyl,2-(9Z)-hexadecenoyl, 18:1(9Z)/16:1(9Z)) = 1,2-Diacyl-3-O-galactosyl-sn-glycerol(18:1(9Z)/16:3(6Z,9Z,12Z)) + Monogalactosyldiacylglycerol (1-(9Z)-octadecenoyl,2-(9Z)-hexadecenoyl, 18:1(9Z)/16:1(9Z))
Not balanced or not checked.
Compounds:
- 1,2-Diacyl-sn-glycerol(18:1(9Z)/16:3(6Z,9Z,12Z)) (MNXM1091543; biggM:12dgr1819Z163n4)
- Digalactosyldiacylglycerol (1-(9Z)-octadecenoyl,2-(9Z)-hexadecenoyl, 18:1(9Z)/16:1(9Z)) (MNXM146384; biggM:dgdg1819Z1619Z)
- 1,2-Diacyl-3-O-galactosyl-sn-glycerol(18:1(9Z)/16:3(6Z,9Z,12Z)) (MNXM1093375; biggM:mgdg1819Z163n4)
- Monogalactosyldiacylglycerol (1-(9Z)-octadecenoyl,2-(9Z)-hexadecenoyl, 18:1(9Z)/16:1(9Z)) (MNXM147159; biggM:mgdg1819Z1619Z)

The same reaction in each source database:
- BiGG: Digalactosyldiacylglycerol (1-(9Z)-octadecenoyl,2-(9Z)-hexadecenoyl, 18:1(9Z)/16:1(9Z)) + 1,2-Diacyl-sn-glycerol(18:1(9Z)/16:3(6Z,9Z,12Z)) = Monogalactosyldiacylglycerol (1-(9Z)-octadecenoyl,2-(9Z)-hexadecenoyl, 18:1(9Z)/16:1(9Z)) + 1,2-Diacyl-3-O-galactosyl-sn-glycerol(18:1(9Z)/16:3(6Z,9Z,12Z))

Names: Galactolipid galactosyltransferase(18:1(9Z)/16:1(9Z))

Source identifiers: BiGG GGGT_OLE_HDE_15_h
MetaNetX MNXR157703
